Pathway figure: Bioinorganic view on the potential chemical space of hydroxyphenylpyruvate dioxygenase-like (HPDL) enzymes
Paper: PMC13111500
